MNXR135526: R06755

Reaction: 2-Hydroxy-3-methyl-beta-keto-L-tyrosyl-[pcp] (MNXM6711) = 3-Methyl-beta-keto-L-tyrosyl-[pcp] (MNXM6826)
Not balanced or not checked.
Compounds:
- 2-Hydroxy-3-methyl-beta-keto-L-tyrosyl-[pcp] (MNXM6711; chebi:31081), C10H10NO4S*, charge 0, SMILES [*]SC(=O)[C@@H](N)C(=O)C1=CC=C(O)C(C)=C1O
- 3-Methyl-beta-keto-L-tyrosyl-[pcp] (MNXM6826; chebi:31118), C10H10NO3S*, charge 0, SMILES [*]SC(=O)[C@@H](N)C(=O)C1=CC=C(O)C(C)=C1

The same reaction in each source database:
- ModelSEED rxn07158 (R06755): 3-Methyl-beta-keto-L-tyrosyl-[pcp] = 2-Hydroxy-3-methyl-beta-keto-L-tyrosyl-[pcp]
